MNXR199931: thymine-DNA glycosylase

Reaction: 5-carboxycytosine (MNXM151370) + an apyrimidinic site in DNA (MNXM728957) = a 5-carboxycytosine in DNA (MNXM1562649) + H(+) (MNXM1) + H2O (WATER)
Mass and charge balanced.
Compounds:
- 5-carboxycytosine (MNXM151370; chebi:76793), C5H5N3O3, charge 0, SMILES NC1=NC(=O)NC=C1C(=O)O
- an apyrimidinic site in DNA (MNXM728957; metacycM:DNA-containing-a-Apyrimidinic-Sites), C5H8O10P2*2, charge -2, SMILES [*]OP(=O)([O-])OC[C@H]1O[C@@H](O)C[C@@H]1OP(=O)([O-])O[*]
- a 5-carboxycytosine in DNA (MNXM1562649; metacycM:5-Carboxycytosine-DNA), C10H10N3O12P2*2, charge -3, SMILES [*]OP(=O)([O-])OC[C@H]1O[C@@H](N2C=C(C(=O)[O-])C(N)=NC2=O)C[C@@H]1OP(=O)([O-])O[*]
- H(+) (MNXM1; mnx:PROTON), H, charge 1, SMILES [H+]
- H2O (WATER; mnx:WATER), H2O, charge 0, SMILES [H]O[H]
EC numbers: 3.2.2.29 (thymine-DNA glycosylase)

The same reaction in each source database:
- MetaCyc RXN-23271: a 5-carboxycytosine in DNA + H2O => an apyrimidinic site in DNA + 5-carboxycytosine
